Organism: Homo sapiens

Regulation collected from pathway and interaction resources:
1. AR (Androgen receptor) regulates transcription of [this gene product] [HTRIdb; PMID 20610535]
2. FOXP3 (Forkhead box protein P3) regulates transcription of [this gene product] [HTRIdb; PMID 20554955]

Intercellular roles and location: intracellular, transmembrane, transmembrane predicted

Target: GBP7
Identifier: Q8N8V2
Protein name: Guanylate-binding protein 7